Organism: Gossypium hirsutum
Source: GreenCells
Tissue: ovule

Markers from single-cell data (mRNA) (146):
- evm.TU.Gh_A02G1262
- evm.TU.Gh_D03G0404
- evm.TU.Gh_D06G2172
- evm.TU.Gh_A06G1806
- evm.TU.Gh_A09G0477
- evm.TU.Gh_A06G1807
- evm.TU.Gh_D10G0438
- evm.TU.Gh_D04G0493
- evm.TU.Gh_A05G3400
- evm.TU.Gh_D05G0628
- evm.TU.Gh_A09G2086
- evm.TU.Gh_D01G0668
- evm.TU.Gh_D09G0484
- evm.TU.Gh_D04G1956
- evm.TU.Gh_A05G3140
- evm.TU.Gh_A09G1528
- evm.TU.Gh_D02G2066
- evm.TU.Gh_A03G1650
- evm.TU.Gh_A02G0374
- evm.TU.Gh_D05G0508
- evm.TU.Gh_A05G0390
- evm.TU.Gh_D05G0507
- evm.TU.Gh_A12G0165
- evm.TU.Gh_D08G2562
- evm.TU.Gh_A03G1595
- evm.TU.Gh_D05G2975
- evm.TU.Gh_D07G0145
- evm.TU.Gh_D09G0001
- evm.TU.Gh_A05G0391
- evm.TU.Gh_D07G2154
- evm.TU.Gh_A10G0423
- evm.TU.Gh_D04G0445
- evm.TU.Gh_D06G2371
- evm.TU.Gh_A04G0311
- evm.TU.Gh_A04G0928
- evm.TU.Gh_D10G0717
- evm.TU.Gh_D07G0501
- evm.TU.Gh_D11G2350
- evm.TU.Gh_D05G2367
- evm.TU.Gh_D05G1413
- evm.TU.Gh_A05G2102
- evm.TU.Gh_D12G0100
- evm.TU.Gh_D01G2045
- evm.TU.Gh_A11G1119
- evm.TU.Gh_A03G1547
- evm.TU.Gh_D02G1579
- evm.TU.Gh_D05G0629
- evm.TU.Gh_D12G2437
- evm.TU.Gh_D02G0427
- evm.TU.Gh_A10G0424
- evm.TU.Gh_A08G0999
- evm.TU.Gh_A03G2172
- evm.TU.Gh_A04G0848
- evm.TU.Gh_D01G1184
- evm.TU.Gh_D11G1320
- evm.TU.Gh_D11G0016
- evm.TU.Gh_D11G0654
- evm.TU.Gh_Sca005600G02
- evm.TU.Gh_A05G0509
- evm.TU.Gh_D09G0265
- evm.TU.Gh_D10G0619
- evm.TU.Gh_D06G1057
- evm.TU.Gh_A01G1806
- evm.TU.Gh_A09G1589
- evm.TU.Gh_A09G0263
- evm.TU.Gh_D09G0738
- evm.TU.Gh_A05G1689
- evm.TU.Gh_A06G1356
- evm.TU.Gh_D02G2065
- evm.TU.Gh_D07G0448
- evm.TU.Gh_D11G3054
- evm.TU.Gh_A13G1686
- evm.TU.Gh_D13G2151
- evm.TU.Gh_A02G0972
- evm.TU.Gh_D02G0698
- evm.TU.Gh_A01G0588
- evm.TU.Gh_D11G0006
- evm.TU.Gh_A05G3467
- evm.TU.Gh_A10G1496
- evm.TU.Gh_D07G2091
- evm.TU.Gh_A10G1331
- evm.TU.Gh_A03G1147
- evm.TU.Gh_D08G2646
- evm.TU.Gh_D11G0143
- evm.TU.Gh_A13G1847
- evm.TU.Gh_A02G0654
- evm.TU.Gh_D04G0349
- evm.TU.Gh_A09G1945
- evm.TU.Gh_D03G1492
- evm.TU.Gh_A05G3005
- evm.TU.Gh_D02G0761
- evm.TU.Gh_A10G1710
- evm.TU.Gh_A11G2914
- evm.TU.Gh_A10G1726
- evm.TU.Gh_A10G2232
- evm.TU.Gh_D13G1819
- evm.TU.Gh_A08G2083
- evm.TU.Gh_A12G0118
- evm.TU.Gh_A02G1056
- evm.TU.Gh_D12G0112
- evm.TU.Gh_A11G1044
- evm.TU.Gh_D03G0634
- evm.TU.Gh_A05G1932
- evm.TU.Gh_A12G2601
- evm.TU.Gh_A04G0049
- evm.TU.Gh_D07G2252
- evm.TU.Gh_D11G1581
- evm.TU.Gh_D04G0494
- evm.TU.Gh_A09G1721
- evm.TU.Gh_D11G3395
- evm.TU.Gh_A12G1998
- evm.TU.Gh_D11G0245
- evm.TU.Gh_A05G1312
- evm.TU.Gh_A01G1387
- evm.TU.Gh_A13G0196
- evm.TU.Gh_A02G0714
- evm.TU.Gh_D03G0409
- evm.TU.Gh_A11G1679
- evm.TU.Gh_D04G1885
- evm.TU.Gh_D12G1269
- evm.TU.Gh_D12G0664
- evm.TU.Gh_A03G1709
- evm.TU.Gh_A07G2031
- evm.TU.Gh_D05G1288
- evm.TU.Gh_A05G2675
- evm.TU.Gh_Sca006585G01
- evm.TU.Gh_D13G1818
- evm.TU.Gh_A04G0930
- evm.TU.Gh_D01G2172
- evm.TU.Gh_D05G3672
- evm.TU.Gh_A07G0774
- evm.TU.Gh_A04G0836
- evm.TU.Gh_A02G0277
- evm.TU.Gh_D12G0921
- evm.TU.Gh_A10G2220
- evm.TU.Gh_D08G2561
- evm.TU.Gh_A06G0687
- evm.TU.Gh_A05G2000
- evm.TU.Gh_D05G0356
- evm.TU.Gh_D05G0906
- evm.TU.Gh_D05G2127
- evm.TU.Gh_A10G0412
- evm.TU.Gh_D06G1526
- evm.TU.Gh_A05G0266
- evm.TU.Gh_A07G0152
- evm.TU.Gh_A11G3130

Cell type: Unknown, ovule
